Reactions with no subsystem in Dinoroseobacter shibae (part 7 of 8)
Subsystem of Rex2013 - Genome scale metabolic model of D.shibae (iDsh827) (BioModels MODEL1308180000), a genome-scale metabolic model of Dinoroseobacter shibae. It holds 1422 reactions.

reaction | equation | compartment | EC | gene rule | PMID
R594: -no_pathway-3.6.3.--RXN1G-473 | ATP + trehalose-cis-keto-mono-mycolate + H2O → ADP + trehalose-cis-keto-mono-mycolate_ex + phosphate + H+ | cytosol | - | - | -
R595: -no_pathway-3.6.3.--RXN1G-474 | ATP + trehalose-trans-keto-mono-mycolate + H2O → ADP + trehalose-trans-keto-mono-mycolate_ex + phosphate + H+ | cytosol | - | - | -
R598: -no_pathway-3.6.3.--TRANS-RXN-194 | ATP + Ca2+ + H2O → ADP + Ca2+_ex + phosphate + H+ | cytosol | - | - | -
R599: -no_pathway-3.6.3.--TRANS-RXN-220 | ATP + glucosyl-oleandomycin + H2O → ADP + glucosyl-oleandomycin_ex + phosphate + H+ | cytosol | - | - | -
R600: -no_pathway-3.6.3.19-3.6.3.19-RXN | ATP + beta-maltose_ex + H2O → ADP + beta-maltose + phosphate + H+ | cytosol | - | - | -
R601: -no_pathway-3.6.3.20-3.6.3.20-RXN | ATP + sn-glycerol-3-phosphate_ex + H2O → ADP + sn-glycerol-3-phosphate + phosphate + H+ | cytosol | - | - | -
R602: -no_pathway-3.6.3.28-3.6.3.28-RXN | ATP + phosphonate_ex + H2O → ADP + phosphonate + phosphate + H+ | cytosol | - | - | -
R603: -no_pathway-3.6.3.29-3.6.3.29-RXN | ATP + molybdate_ex + H2O → ADP + molybdate + phosphate + H+ | cytosol | - | - | -
R604: -no_pathway-3.6.3.3-3.6.3.3-RXN | ATP + Cd2+ + H2O → ADP + Cd2+_ex + phosphate + H+ | cytosol | - | - | -
R605: -no_pathway-3.6.3.30-3.6.3.30-RXN | ATP + Fe3+_ex + H2O → ADP + Fe3+ + phosphate + H+ | cytosol | - | - | -
R608: -no_pathway-3.6.4.12-RXN-11135 | ATP + H2O → ADP + phosphate + H+ | cytosol | - | - | -
R609: -no_pathway-3.6.4.13-RXN-11109 | ATP + H2O → ADP + phosphate + H+ | cytosol | - | - | -
R610: -no_pathway-3.6.5.3-3.6.5.3-RXN | GTP + H2O → GDP + phosphate + H+ | cytosol | - | - | -
R611: -no_pathway-3.7.1.--RXN-12718 | (1E,2Z)-3-hydroxy-5,9,17-trioxo-4,5 9,10-disecoandrosta-1 (10),2-dien-4-oate + H2O → 3-[(3aS,4S,7aS)-7a-methyl-1,5-dioxo-octahydro-1H-inden-4-yl]propanoate + (2Z,4Z)-2-hydroxyhexa-2,4-dienoate + H+ | cytosol | - | - | -
R642: -no_pathway-4.2.1.--RXN-12734 | (2Z,4Z)-2-hydroxyhexa-2,4-dienoate + H2O → 4-hydroxy-2-oxohexanoate | cytosol | - | - | -
R629: -no_pathway-4.1.3.--RXN-12735 | 4-hydroxy-2-oxohexanoate → propanal + pyruvate | cytosol | - | - | -
R612: -no_pathway-3.8.1.3-RXN-11761 | fluoroacetate + H2O → fluoride + glycolate + H+ | cytosol | - | - | -
R613: -no_pathway-4.1.1.--CYSTAUR-RXN | (R)-cysteate + H+ → CO2 + taurine | cytosol | - | - | -
R615: -no_pathway-4.1.1.--RXN-803 | trans-cinnamate + H+ → CO2 + styrene | cytosol | - | - | -
R616: -no_pathway-4.1.1.--RXN-8642 | oxalosuccinate + H+ → 2-oxoglutarate + CO2 | cytosol | - | - | -
R620: -no_pathway-4.1.1.37-RXN-10642 | uroporphyrinogen-I → 4 CO2 + coproporphyrinogen_I + 4 H+ | cytosol | - | - | -
R621: -no_pathway-4.1.1.55-45-DIHYDROXYPHTHALATE-DECARBOXYLASE-RXN | 4,5-dihydroxyphthalate + H+ → protocatechuate + CO2 | cytosol | - | - | -
R622: -no_pathway-4.1.1.73-TARTRATE-DECARBOXYLASE-RXN | H+ + L-tartrate → CO2 + D-glycerate | cytosol | - | - | -
R632: -no_pathway-4.2.1.--2-OXOHEPT-3-ENEDIOATE-HYDROXYLATION-RXN | 2-oxohept-3-enedioate + H2O ⇌ 4-hydroxy-2-ketopimelate | cytosol | - | - | -
R777: 4-hydroxyphenylacetate_degradation-4.1.2.--4-HYDROXY-2-KETOPIMELATE-LYSIS-RXN | 4-hydroxy-2-ketopimelate → pyruvate + succinate_semialdehyde | cytosol | - | - | -
R1061: glutamate and glutamine metabolism-1.2.1.16-RXN0-5293 NAD | succinate_semialdehyde + H2O + NAD+ → 2 H+ + succinate + NADH | cytosol | - | - | -
R1062: glutamate and glutamine metabolism-1.2.1.16-RXN0-5293 NADP | succinate_semialdehyde + H2O + NADP+ → 2 H+ + succinate + NADPH | cytosol | - | - | -
R634: -no_pathway-4.2.1.--RXN-11717 | 5-chloro-5-deoxy-D-ribonate → 5-chloro-4-hydroxy-2-oxopentanoate + H2O | cytosol | - | - | -
R636: -no_pathway-4.2.1.--RXN-11919 | (2E)-5-methylhexa-2,4-dienoyl-CoA + H2O → 3-hydroxy-5-methylhex-4-enoyl-CoA | cytosol | - | - | -
R637: -no_pathway-4.2.1.--RXN-12159 | toyocamycin + 2 NADPH + H2O → sangivamycin + 2 NADP+ + 2 H+ | cytosol | - | - | -
R639: -no_pathway-4.2.1.--RXN-12567 | (S)-3-hydroxyhexanoyl-CoA → trans-hex-2-enoyl-CoA + H2O | cytosol | - | - | -
R640: -no_pathway-4.2.1.--RXN-12704 | 24-hydroxy-3-oxocholest-4-en-26-oyl-CoA ⇌ 3-oxocholest-4,24-dien-26-oyl-CoA + H2O | cytosol | - | - | -
R641: -no_pathway-4.2.1.--RXN-12708 | 22-hydroxy-3-oxochol-4-en-24-oyl-CoA ⇌ 3-oxochol-4,22-dien-24-oyl-CoA + H2O | cytosol | - | - | -
R643: -no_pathway-4.2.1.--RXN-12744 | 3-oxo-23,24-bisnorchol-4-en-17-ol-22-oyl-CoA ⇌ 3-oxo-23,24-bisnorchol-4,17(20)-dien-22-oyl-CoA + H2O | cytosol | - | - | -
R644: -no_pathway-4.2.1.--RXN-12749 | 3-[(3aS,4S,5R,7aS)-5-hydroxy-7a-methyl-1-oxo-octahydro-1H-inden-4-yl]-3-hydroxypropanoyl-CoA ⇌ (2E)-3-[(3aS,4S,5R,7aS)-5-hydroxy-7a-methyl-1-oxo-octahydro-1H-inden-4-yl]prop-2-enoyl-CoA + H2O | cytosol | - | - | -
R649: -no_pathway-4.2.1.131-RXN-12722 | 1,1'-dihydroxy-1,1',2,2'-tetrahydrolycopene ⇌ 1-hydroxylycopene + H2O | cytosol | - | - | -
R647: -no_pathway-4.2.1.131-RXN-10643 | 1-hydroxylycopene ⇌ all-trans-lycopene + H2O | cytosol | - | - | -
R650: -no_pathway-4.2.1.131-RXN-12723 | 1,1'-dihydroxy-neurosporene ⇌ 1-hydroxyneurosporene + H2O | cytosol | - | - | -
R653: -no_pathway-4.2.1.59-4.2.1.59-RXN | |3-Hydroxy-octanoyl-ACPs| → H2O + |2-Octenoyl-ACPs| | cytosol | - | - | -
R654: -no_pathway-4.2.1.59-RXN-10656 | |3-hydroxy-cis-D7-tetraecenoyl-ACPs| → H2O + |Trans-D3-cis-D7-tetradecenoyl-ACPs| | cytosol | - | - | -
R655: -no_pathway-4.2.1.59-RXN-10660 | |3-hydroxy-cis-D9-hexaecenoyl-ACPs| → H2O + |Trans-D3-cis-D9-hexadecenoyl-ACPs| | cytosol | - | - | -
R658: -no_pathway-4.2.1.59-RXN-9520 | |R-3-hydroxyhexanoyl-ACPs| → H2O + |Hex-2-enoyl-ACPs| | cytosol | - | - | -
R659: -no_pathway-4.2.1.59-RXN-9533 | |R-3-hydroxydodecanoyl-ACPs| → H2O + |Dodec-2-enoyl-ACPs| | cytosol | - | - | -
R660: -no_pathway-4.2.1.59-RXN-9537 | |R-3-hydroxymyristoyl-ACPs| → H2O + |Tetradec-2-enoyl-ACPs| | cytosol | - | - | -
R661: -no_pathway-4.2.1.59-RXN-9545 | 3-hydroxy-stearoyl-CoA → trans-2,3-stearoyl-CoA + H2O | cytosol | - | - | -
R662: -no_pathway-4.2.1.59-RXN-9634 | |R-3-hydroxystearoyl-ACPs| → H2O + |Octadec-2-enoyl-ACPs| | cytosol | - | - | -
R663: -no_pathway-4.2.1.59-RXN-9655 | |Beta-hydroxydecanoyl-ACPs| → H2O + |Trans-D2-decenoyl-ACPs| | cytosol | - | - | -
R664: -no_pathway-4.2.1.61-4.2.1.61-RXN | |R-3-Hydroxypalmitoyl-ACPs| → H2O + |2-Hexadecenoyl-ACPs| | cytosol | - | - | -
R665: -no_pathway-4.2.1.61-RXN-9557 | |R-3-hydroxy-cis-vaccenoyl-ACPs| → H2O + |cis-vaccen-2-enoyl-ACPs| | cytosol | - | - | -
R951: cis-vaccenate_biosynthesis-RXN-9558 | NADPH + H+ + |cis-vaccen-2-enoyl-ACPs| → NADP+ + |Cis-vaccenoyl-ACPs| | cytosol | - | - | -
R683: -no_pathway-5.-.-.--CARNRACE-RXN | D-carnitine ⇌ L-carnitine | cytosol | - | - | -
R691: -no_pathway-5.4.99.12-TRNA-PSEUDOURIDINE-SYNTHASE-I-RXN | |tRNA-uridine-38-40| → |tRNA-pseudouridine-38-40| | cytosol | - | - | -
R709: -no_pathway-6.3.-.--RXN-10435 | ATP + (-)-jasmonate + L-isoleucine → AMP + (-)-jasmonoyl-L-isoleucine + diphosphate + H+ | cytosol | - | - | -
R726: -no_pathway-RXN-10454-spontaneous | (-)-jasmonoyl-L-isoleucine → (+)-7-iso-jasmonoyl-L-isoleucine | cytosol | - | - | -
R214: -no_pathway-1.14.13.--RXN-12421 | (+)-7-iso-jasmonoyl-L-isoleucine + NADPH + oxygen + H+ ⇌ (3R,_7S)-12-hydroxy-jasmonoyl-L-isoleucine + NADP+ + H2O | cytosol | - | - | -
R710: -no_pathway-6.3.-.--RXN-10436 | ATP + (-)-jasmonate + L-valine → AMP + (-)-jasmonoyl-L-valine + diphosphate + H+ | cytosol | - | - | -
R711: -no_pathway-6.3.-.--RXN-10437 | ATP + (-)-jasmonate + L-leucine → AMP + (-)-jasmonoyl-L-leucine + diphosphate + H+ | cytosol | - | - | -
R720: -no_pathway-6.3.4.--RXN-12093 | ammonia + ATP + 7-carboxy-7-deazaguanine → preQ0 + ADP + phosphate + H2O | cytosol | - | - | -
R736: -no_pathway-RXN-12753-spontaneous | NADH + H2O → 2 H+ + (S)-NADHX | cytosol | - | - | -
R645: -no_pathway-4.2.1.--RXN0-6727 | H+ + ADP + (S)-NADHX ⇌ AMP + NADH + phosphate | cytosol | - | - | -
R737: -no_pathway-RXN-12754-spontaneous | NADH + H2O → 2 H+ + (R)-NADHX | cytosol | - | - | -
R747: -no_pathway-RXN0-5219-spontaneous | ammonia + H+ ⇌ ammonium | cytosol | - | - | -
R752: -no_pathway-bchP-RXN-8794 | geranylgeranyl-bacteriopheophytin + NADPH + H+ ⇌ dihydrogeranylgeranyl-bacteriopheophytin + NADP+ | cytosol | - | - | -
R753: -no_pathway-bchP-RXN-8795 | dihydrogeranylgeranyl-bacteriopheophytin + NADPH + H+ ⇌ tetrahydrogeranylgeranyl-bacteriopheophytin + NADP+ | cytosol | - | - | -
R754: -no_pathway-bchP-RXN-8796 | tetrahydrogeranylgeranyl-bacteriopheophytin + NADPH + H+ ⇌ bacteriopheophytin_a + NADP+ | cytosol | - | - | -
R762: -no_pathway-masA-3.1.3.77-RXN | 5-(methylthio)-2,3-dioxopentyl_phosphate + H2O ⇌ 1,2-dihydroxy-5-(methylthio)pent-1-en-3-one + phosphate + H+ | cytosol | - | - | -
R1176: methionine_metabolism-R147-RXN-spontaneous | 1,2-dihydroxy-5-(methylthio)pent-1-en-3-one + oxygen → 2-oxo-4-methylthiobutanoate + formate + H+ | cytosol | - | - | -
R763: -no_pathway-masA-R82-RXN | 5-(methylthio)-2,3-dioxopentyl_phosphate → 2-hydroxy-5-(methylthio)-3-oxopent-1-enyl_phosphate + H+ | cytosol | - | - | -
R764: -no_pathway-masA-R83-RXN | 2-hydroxy-5-(methylthio)-3-oxopent-1-enyl_phosphate + H2O → 1,2-dihydroxy-5-(methylthio)pent-1-en-3-one + phosphate | cytosol | - | - | -
R771: 3-methylquinoline_degradation-4.2.1.--RXN-645 | 3-methyl-5-hydroxy-6-(3-carboxy-3-oxopropenyl)-1H-2-pyridon + H2O → 2-oxobut-3-enanoate + 2,5,6-trihydroxy-3-methylpyridine | cytosol | - | - | -
R775: 4-hydroxymandelate_degradation-4.1.1.44-4-CARBOXYMUCONOLACTONE-DECARBOXYLASE-RXN | 2-carboxy-5-oxo-2,5-dihydrofuran-2-acetate + H+ → 3-oxoadipate enol lactone + CO2 | cytosol | - | - | -
R774: 4-hydroxymandelate_degradation-3.1.1.24-3-OXOADIPATE-ENOL-LACTONASE-RXN | 3-oxoadipate enol lactone + H2O → 3-oxoadipate + H+ | cytosol | - | - | -
R778: 4-hydroxyphenylacetate_degradation-4.2.1.--HYDROXYHEPTA-DIENEDIOATE-HYDROXY-RXN | 2-hydroxyhepta-2,4-dienedioate + H2O → 4-hydroxy-2-ketopimelate | cytosol | - | - | -
R779: 4-hydroxyproline degradation I-4.1.3.16-4OH2OXOGLUTARALDOL-RXN | D-4-hydroxy-2-keto-glutarate → glyoxylate + pyruvate | cytosol | - | - | -
R780: 4-nitrotoluene degradation I-1.14.13.--R361-RXN | 4-nitrotoluene + NADH + oxygen + H+ → 4-nitrobenzyl_alcohol + NAD+ + H2O | cytosol | - | - | -
R781: 4-toluenecarboxylate_degradation-1.14.99.--TCCOL-RXN | 4-toluenecarboxylate + NADH + oxygen + H+ → 4-carboxybenzyl_alcohol + NAD+ + H2O | cytosol | - | - | -
R782: 4-toluenesulfonate degradation I-1.14.99.--TSMOS-RXN | 4-toluenesulfonate + NADH + oxygen + H+ → 4-sulfobenzyl_alcohol + NAD+ + H2O | cytosol | - | - | -
R785: ATP maintenance requirement | ATP + H2O → ADP + phosphate + H+ | cytosol | - | - | -
R797: D-camphor_degradation-1.1.1.1-R542-RXN | 5-exo-hydroxycamphor + NAD+ → 2,5-diketocamphane + NADH + H+ | cytosol | - | - | -
R798: D-camphor_degradation-1.14.13.--R543-RXN | 2,5-diketocamphane + NADH + oxygen + H+ → 5-oxo-1,2-campholide + NAD+ + H2O | cytosol | - | - | -
R801: D-camphor_degradation-R544-RXN-spontaneous | 5-oxo-1,2-campholide → 2-oxo-Delta3-4,5,5-trimethylcyclopentenylacetate + H+ | cytosol | - | - | -
R808: Degradation of sugar acids-2.7.1.58-DEHYDDEOXGALACTKIN-RXN | 2-dehydro-3-deoxy-D-galactonate + ATP → ADP + 2-dehydro-3-deoxy-D-galactonate-6-phosphate + H+ | cytosol | - | - | -
R811: Degradation of sugar acids-4.2.1.7-ALTRODEHYDRAT-RXN | D-altronate → 2-dehydro-3-deoxy-D-gluconate + H2O | cytosol | - | - | -
R816: IAA_biosynthesis-4.2.1.84-RXN-7567 | indole-3-acetonitrile + H2O → indole-3-acetamide | cytosol | - | - | -
R819: IAA biosynthesis III-3.1.-.--RXN-3165 | indole-3-acetyl-beta-1-D-glucose + H2O → beta-D-glucose + indole-3-acetate + H+ | cytosol | - | - | -
R704: -no_pathway-6.3.-.--RXN-10430 | ATP + L-isoleucine + indole-3-acetate → AMP + indole-3-acetyl-isoleucine + diphosphate + H+ | cytosol | - | - | -
R706: -no_pathway-6.3.-.--RXN-10432 | ATP + indole-3-acetate + L-tyrosine → AMP + indole-3-acetyl-tyrosine + diphosphate + H+ | cytosol | - | - | -
R707: -no_pathway-6.3.-.--RXN-10433 | ATP + indole-3-acetate + L-tryptophan → AMP + indole-3-acetyl-tryptophan + diphosphate + H+ | cytosol | - | - | -
R820: IAA biosynthesis III-RXN-3121-spontaneous | indole-3-acetyl-beta-1-D-glucose → indole-3-acetyl-beta-4-D-glucose | cytosol | - | - | -
R818: IAA biosynthesis III-3.1.-.--RXN-3164 | indole-3-acetyl-beta-4-D-glucose + H2O → beta-D-glucose + indole-3-acetate + H+ | cytosol | - | - | -
R821: IAA biosynthesis III-RXN-3122-spontaneous | indole-3-acetyl-beta-1-D-glucose → indole-3-acetyl-beta-6-D-glucose | cytosol | - | - | -
R817: IAA biosynthesis III-3.1.-.--RXN-3163 | indole-3-acetyl-beta-6-D-glucose + H2O → beta-D-glucose + indole-3-acetate + H+ | cytosol | - | - | -
R824: L-alanine_diffusion | L-alanine_ex → L-alanine | cytosol | - | - | -
R825: L-aspartate_diffusion | L-aspartate_ex → L-aspartate | cytosol | - | - | -
R721: -no_pathway-6.3.4.--RXN-12152 | [(1R,2R,3S,4S)-4-{5-cyano-4-oxo-3H-pyrrolo[2,3-d]pyrimidin-7-yl}-2,3-dihydroxycyclopentyl]methyl_phosphate + GTP + L-aspartate → succinylo-toyocamycin_phosphate + GDP + phosphate + 2 H+ | cytosol | - | - | -
R1304: purine_metabolism-6.3.2.6-SAICARSYN-RXN | ATP + L-aspartate + 5-amino-1-(5-phospho-D-ribosyl)imidazole-4-carboxylate → ADP + 5'-phosphoribosyl-4-(N-succinocarboxamide)-5-aminoimidazole + phosphate + H+ | cytosol | - | - | -
R1308: purine_metabolism-6.3.4.4-ADENYLOSUCCINATE-SYNTHASE-RXN | GTP + IMP + L-aspartate → adenylo-succinate + GDP + phosphate + 2 H+ | cytosol | - | - | -
R1372: tRNA charging pathway-6.1.1.12-ASPARTATE--TRNA-LIGASE-RXN | ATP + L-aspartate + H+ + |ASP-tRNAs| → AMP + diphosphate + |Charged-ASP-tRNAs| | cytosol | - | - | -
R1406: threonine_metabolism-2.7.2.4-ASPARTATEKIN-RXN | ATP + L-aspartate → ADP + L-aspartyl-4-phosphate | cytosol | - | - | -
R1401: threonine_metabolism-1.2.1.11-ASPARTATE-SEMIALDEHYDE-DEHYDROGENASE-RXN | L-aspartate-semialdehyde + NADP+ + phosphate ⇌ L-aspartyl-4-phosphate + NADPH + H+ | cytosol | - | - | -
R827: L-glutamate_diffusion | L-glutamate_ex → L-glutamate | cytosol | - | - | -
R828: L-glutamine_diffusion | L-glutamine_ex → L-glutamine | cytosol | - | - | -
R830: Lipid A-core biosynthesis-2.-.-.--RXN0-5061 | ADP-L-glycero-beta-D-manno-heptose + heptosyl-Kdo2-lipid_A → ADP + (heptosyl)2-Kdo2-lipid_A + H+ | cytosol | - | - | -
R833: Lipid A-core biosynthesis-2.7.1.--RXN0-5121 | ATP + glucosyl-(heptosyl)2-Kdo2-lipid_A → ADP + glucosyl-(heptosyl)2-Kdo2-lipid_A-phosphate + H+ | cytosol | - | - | -
R834: Lipid A-core biosynthesis-2.7.1.--RXN0-5123 | ATP + glucosyl-(heptosyl)3-Kdo2-lipid_A-phosphate → ADP + glucosyl-(heptosyl)3-Kdo2-lipid_A-bisphosphate + H+ | cytosol | - | - | -
R831: Lipid A-core biosynthesis-2.4.1.44-RXN0-5124 | glucosyl-(heptosyl)3-Kdo2-lipid_A-bisphosphate + UDP-D-galactose → galactosyl-glucosyl-(heptosyl)3-Kdo2-lipid_A-bisphosphate + H+ + UDP | cytosol | - | - | -
R832: Lipid A-core biosynthesis-2.4.1.44-RXN0-5125 | galactosyl-glucosyl-(heptosyl)3-Kdo2-lipid_A-bisphosphate + UDP-alpha-D-glucose → galactosyl-(glucosyl)2-(heptosyl)3-Kdo2-lipid_A-bisphosphate + H+ + UDP | cytosol | - | - | -
R835: NAD_metabolism-1.6.1.2-1.6.1.2-RXN | NAD+ + NADPH ⇌ NADH + NADP+ | cytosol | - | - | -
R837: NAD_metabolism-2.7.1.23-NAD-KIN-RXN | H+ + ATP + NAD+ → ADP + NADP+ | cytosol | - | - | -
R838: NAD_metabolism-2.7.7.18-NICONUCADENYLYLTRAN-RXN | ATP + nicotinate_D-ribonucleotide + H+ → nicotinate adenine dinucleotide + diphosphate | cytosol | - | - | -
R842: NAD_metabolism-6.3.1.5-NAD-SYNTH-NH3-RXN | 2 H+ + ammonia + ATP + nicotinate adenine dinucleotide → AMP + NAD+ + diphosphate | cytosol | - | - | -
R841: NAD_metabolism-3.6.1.22-NADPYROPHOSPHAT-RXN | NAD+ + H2O → AMP + nicotinamide_mononucleotide + 4 H+ | cytosol | - | - | -
R839: NAD_metabolism-3.1.3.5-RXN-5841 | nicotinamide_mononucleotide + H2O → nicotinamide_riboside + phosphate | cytosol | - | - | -
R845: O-antigen_synthesis--polymerization | dTDP-alpha-L-rhamnose → H+ + O-antigen + dTDP | cytosol | - | - | -
R847: RXN-10663-1.14.99.- | NADH + |Palmitoyl-ACPs| → NAD+ + |Palmitoleoyl-ACPs| | cytosol | - | - | -
R860: adamantanone_degradation-1.14.-.--R421-RXN | adamantanone + NADH + oxygen + H+ → 5-hydroxyadamantan-2-one + NAD+ + H2O | cytosol | - | - | -
R861: adamantanone_degradation-1.14.-.--R422-RXN | 5-hydroxyadamantan-2-one + NADH + oxygen + H+ → 1-hydroxy-4-oxahomoadamantan-5-one + NAD+ + H2O | cytosol | - | - | -
R862: adamantanone_degradation-1.14.-.--R423-RXN | adamantanone + NADH + oxygen + H+ → 4-oxahomoadamantan-5-one + NAD+ + H2O | cytosol | - | - | -
R863: adamantanone_degradation-1.14.-.--R424-RXN | 4-oxahomoadamantan-5-one + NADH + oxygen + H+ → 1-hydroxy-4-oxahomoadamantan-5-one + NAD+ + H2O | cytosol | - | - | -
R864: adenine_diffusion | adenine_ex → adenine | cytosol | - | - | -
R871: adenosylcobalamin salvage from cobinamide and cobalamin-2.5.1.17-BTUR2-RXN | ATP + cobinamide → adenosylcobinamide + PPPi | cytosol | - | - | -
R885: alanine_metabolism-3.5.2.2-DIHYDROPYRIMIDINASE-RXN | 5,6-dihydrouracil + H2O ⇌ 3-ureidopropionate + H+ | cytosol | - | - | -
R884: alanine_metabolism-3.5.1.6-BETA-UREIDOPROPIONASE-RXN | 3-ureidopropionate + H+ + H2O → ammonia + beta-alanine + CO2 | cytosol | - | - | -
R887: aldoxime_degradation-4.2.1.--R312-RXN | E-pyridine-3-aldoxime → 3-cyanopyridine + H2O | cytosol | - | - | -
R1005: degradation of aromatic, nitrogen containing compounds-4.2.1.84-R313-RXN | 3-cyanopyridine + H2O → nicotinamide | cytosol | - | - | -
R840: NAD_metabolism-3.5.1.19-NICOTINAMID-RXN | nicotinamide + H2O → ammonia + nicotinate + H+ | cytosol | - | - | -
R889: allantoin_degradation-3.5.2.17-3.5.2.17-RXN | 5-hydroxyisourate + H2O → 5-hydroxy-2-oxo-4-ureido-2,5-dihydro-1H_imidazole-5-carboxylate + H+ | cytosol | - | - | -
R890: allantoin_degradation-3.5.3.19-UREIDOGLYCOLATE-HYDROLASE-RXN | S-(-)-ureidoglycolate + H2O → 2 ammonia + CO2 + glyoxylate | cytosol | - | - | -
R897: ammonia_diffusion | ammonia_ex → ammonia | cytosol | - | - | -
R911: bacteriochlorophyll a biosynthesis-BchX-RXN-8792 | ATP + chlorophyllide_a + H+ + H2O → ADP + 3-vinyl-bacteriochlorophyllide_a + phosphate | cytosol | - | - | -
R918: bacteriochlorophyll a biosynthesis-bchF-RXN-8793 | 3-vinyl-bacteriochlorophyllide_a + H2O → 2-desacetyl-2-hydroxyethyl bacteriochlorophyllide a, | cytosol | - | - | -
R916: bacteriochlorophyll a biosynthesis-bchC-RXN-8787 | 2-desacetyl-2-hydroxyethyl bacteriochlorophyllide a, → bacteriochlorophyllide_a + 2 H+ | cytosol | - | - | -
R913: bacteriochlorophyll a biosynthesis-BchY-RXN-8792 | ATP + chlorophyllide_a + H+ + H2O → ADP + 3-vinyl-bacteriochlorophyllide_a + phosphate | cytosol | - | - | -
R915: bacteriochlorophyll a biosynthesis-BchZ-RXN-8792 | ATP + chlorophyllide_a + H+ + H2O → ADP + 3-vinyl-bacteriochlorophyllide_a + phosphate | cytosol | - | - | -
R917: bacteriochlorophyll a biosynthesis-bchF-RXN-8785 | chlorophyllide_a + H2O → 3-hydroxyethylchlorophyllide_a | cytosol | - | - | -
R910: bacteriochlorophyll a biosynthesis-BchX-RXN-8786 | 3-hydroxyethylchlorophyllide_a + 2 H+ → 2-desacetyl-2-hydroxyethyl bacteriochlorophyllide a, | cytosol | - | - | -
R912: bacteriochlorophyll a biosynthesis-BchY-RXN-8786 | 3-hydroxyethylchlorophyllide_a + 2 H+ → 2-desacetyl-2-hydroxyethyl bacteriochlorophyllide a, | cytosol | - | - | -
R914: bacteriochlorophyll a biosynthesis-BchZ-RXN-8786 | 3-hydroxyethylchlorophyllide_a + 2 H+ → 2-desacetyl-2-hydroxyethyl bacteriochlorophyllide a, | cytosol | - | - | -
R923: benzoyl-CoA degradation II (anaerobic)-3.7.1.--OAHTHAUERA-RXN | 6-oxocyclohex-1-ene-1-carboxyl-CoA + 2 H2O → 3-hydroxypimelyl-CoA + H+ | cytosol | - | - | -
R939: chlorophyll_metabolism-2.5.1.62-RXN1F-66 | chlorophyllide_a + phytyl_diphosphate + H+ ⇌ chlorophyll_a + diphosphate | cytosol | - | - | -
R947: chorismate_metabolism-2.7.1.71-SHIKIMATE-KINASE-RXN | ATP + shikimate → ADP + H+ + shikimate-3-phosphate | cytosol | - | - | -
R975: conversions-3.6.1.--RXN0-1603 | H2O + XTP → diphosphate + H+ + XMP | cytosol | - | - | -
R1271: purine_metabolism-1.1.1.205-IMP-DEHYDROG-RXN | IMP + NAD+ + H2O ⇌ NADH + H+ + XMP | cytosol | - | - | -
R1293: purine_metabolism-3.1.3.5-XMPXAN-RXN | H2O + XMP → phosphate + xanthosine | cytosol | - | - | -
R977: conversions-3.6.1.--RXN0-6382 | ITP + H2O → IMP + diphosphate + H+ | cytosol | - | - | -
R978: conversions-3.6.1.1-INORGPYROPHOSPHAT-RXN | diphosphate + H2O → 2 phosphate + H+ | cytosol | - | - | -
R979: coumarin biosynthesis (via 2-coumarate)-3.2.1.21-RXN-8036 | cis-coumarinic_acid-beta-D-glucoside + H2O → coumarinate + beta-D-glucose | cytosol | - | - | -
R980: coumarin biosynthesis (via 2-coumarate)-RXN-8037-spontaneous | coumarinate + H+ → coumarin + H2O | cytosol | - | - | -
R982: creatinine_degradation-3.5.2.10-CREATININASE-RXN | creatinine + H2O ⇌ creatine | cytosol | - | - | -
R983: creatinine_degradation-3.5.3.3-CREATINASE-RXN | creatine + H2O → sarcosine + urea | cytosol | - | - | -
R299: -no_pathway-1.4.3.19-RXN-8673 | oxygen + sarcosine + H2O → glyoxylate + hydrogen_peroxide + methylamine | cytosol | - | - | -
R981: creatinine_degradation-1.5.3.1-SARCOX-RXN | oxygen + sarcosine + H2O → formaldehyde + glycine + hydrogen_peroxide | cytosol | - | - | -
R984: cyanate_degradation-4.2.1.1-CARBODEHYDRAT-RXN | carbonic_acid ⇌ CO2 + H2O | cytosol | - | - | -
R990: cysteine_metabolism-2.8.1.2-MERCAPYSTRANS-RXN | 3-mercaptopyruvate + hydrogen_cyanide → thiocyanate + H+ + pyruvate | cytosol | - | - | -
R992: cytosine_diffusion | cytosine_ex → cytosine | cytosol | - | - | -
R993: d-mannose_degradation-2.7.7.22-MANNPGUANYLTRANGDP-RXN | GDP + alpha-D-mannose_1-phosphate + H+ ⇌ GDP-alpha-D-mannose + phosphate | cytosol | - | - | -
R546: -no_pathway-3.2.1.--GDPMANMANHYDRO-RXN | GDP-alpha-D-mannose + H2O → GDP + beta-D-mannose + H+ | cytosol | - | - | -
R888: alginate_biosynthesis-1.1.1.132-GDP-MANNOSE-6-DEHYDROGENASE-RXN | GDP-alpha-D-mannose + 2 NAD+ + H2O → GDP-mannuronate + 2 NADH + 3 H+ | cytosol | - | - | -
R994: d-mannose_degradation-4.2.1.47-GDPMANDEHYDRA-RXN | GDP-alpha-D-mannose → GDP-4-dehydro-6-deoxy-D-mannose + H2O | cytosol | - | - | -
R684: -no_pathway-5.-.-.--FCLEPIM-RXN | GDP-4-dehydro-6-deoxy-D-mannose ⇌ GDP-4-dehydro-6-L-deoxygalactose | cytosol | - | - | -
R144: -no_pathway-1.-.-.--FCLREDUCT-RXN | GDP-4-dehydro-6-L-deoxygalactose + NADPH + H+ ⇌ GDP-L-fucose + NADP+ | cytosol | - | - | -
R815: GDP-L-fucose biosynthesis I (from GDP-D-mannose)-1.1.1.271-1.1.1.271-RXN | GDP-L-fucose + NADP+ ⇌ GDP-4-dehydro-6-deoxy-D-mannose + NADPH + H+ | cytosol | - | - | -
R995: d-mannose_degradation-5.4.2.8-PHOSMANMUT-RXN | alpha-D-mannose_1-phosphate ⇌ D-mannose_6-phosphate | cytosol | - | - | -
R1003: degradation of aromatic, nitrogen containing compounds-3.5.99.3-R122-RXN | hydroxyatrazine + H+ + H2O → ethylamine + N-isopropylammelide | cytosol | - | - | -
R1004: degradation of aromatic, nitrogen containing compounds-4.2.1.84-R310-RXN | acrylonitrile + H2O → acrylamide | cytosol | - | - | -
R1012: degradation of pentoses-2.7.1.16-RXN0-5116 | ATP + L-ribulose → ADP + L-ribulose-5-phosphate + H+ | cytosol | - | - | -
R1020: dibenzo-p-dioxin_degradation-3.7.1.--R605-RXN | 6-(2-hydroxyphenoxy)-2-hydroxy-muconate + H2O → catechol + (2Z,4E)-5-hydroxyhexa-2,4-dienedioate + H+ | cytosol | - | - | -
R1227: phenol_degradation-1.13.11.1-CATECHOL-12-DIOXYGENASE-RXN | catechol + oxygen → cis,cis-muconate + 2 H+ | cytosol | - | - | -
R1021: dibenzothiophene_desulfurization-1.14.13.--RXN-621 | dibenzothiophene + NADH + oxygen + H+ ⇌ dibenzothiophene-5-oxide + NAD+ + H2O | cytosol | - | - | -
R1022: dibenzothiophene_desulfurization-1.14.13.--RXN-622 | dibenzothiophene-5-oxide + NADH + oxygen + H+ ⇌ dibenzothiophene-5,5-dioxide + NAD+ + H2O | cytosol | - | - | -
R1023: dibenzothiophene_desulfurization-1.14.13.--RXN-623 | dibenzothiophene-5,5-dioxide + 2 NADH + oxygen + H+ ⇌ 2'-hydroxybiphenyl-2-sulfinate + 2 NAD+ + H2O | cytosol | - | - | -
R1030: fatty acid elongation -- unsaturated-1.1.1.100-RXN0-2142 | NADPH + H+ + |b-Keto-cis-D5-dodecenoyl-ACPs| → NADP+ + |b-Hydroxy-cis-D5-dodecenoyl-ACPs| | cytosol | - | - | -
R1031: fatty acid elongation -- unsaturated-4.2.1.59-RXN0-2144 | |b-Hydroxy-cis-D5-dodecenoyl-ACPs| → H2O + |Trans-D3-cis-D5-dodecenoyl-ACPs| | cytosol | - | - | -
R1036: fatty acid elongation -- saturated-1.1.1.100-3-OXOACYL-ACP-REDUCT-RXN | NADP+ + OH-ACYL-ACP ⇌ B-KETOACYL-ACP + NADPH + H+ | cytosol | - | - | -
R1037: fatty acid elongation -- saturated-1.3.1.9-ENOYL-ACP-REDUCT-NADH-RXN | NAD+ + |Saturated-Fatty-Acyl-ACPs| ⇌ NADH + H+ + TRANS-D2-ENOYL-ACP | cytosol | - | - | -
R1039: fatty acid elongation -- saturated-4.2.1.--3-HYDROXYDECANOYL-ACP-DEHYDR-RXN | OH-ACYL-ACP ⇌ TRANS-D2-ENOYL-ACP + H2O | cytosol | - | - | -
R1041: flavin_biosynthesis-1.1.1.193-RIBOFLAVINSYNREDUC-RXN | 5-amino-6-(5-phospho-D-ribitylamino)uracil + NADP+ ⇌ 5-amino-6-(5-phospho-D-ribosylamino)uracil + NADPH + H+ | cytosol | - | - | -
R1046: flavin_biosynthesis-3.5.4.25-GTP-CYCLOHYDRO-II-RXN | GTP + 3 H2O → 2,5-diamino-6-(5-phospho-D-ribosylamino)pyrimidin-4(3H)-one + formate + diphosphate + 2 H+ | cytosol | - | - | -
R1047: flavin_biosynthesis-3.5.4.26-RIBOFLAVINSYNDEAM-RXN | 2,5-diamino-6-(5-phospho-D-ribosylamino)pyrimidin-4(3H)-one + H2O → ammonia + 5-amino-6-(5-phospho-D-ribosylamino)uracil | cytosol | - | - | -
R1049: flavin_biosynthesis-RIBOPHOSPHAT-RXN | 5-amino-6-(5-phospho-D-ribitylamino)uracil + H2O → 5-amino-6-(D-ribitylamino)uracil + phosphate | cytosol | - | - | -
R1050: fluorene degradation II-1.14.-.--RXN-2482 | fluorene + 2 NADH + oxygen → (+)-(3S,4R)-cis-3,4-dihydroxy-3,4-dihydrofluorene + 2 NAD+ | cytosol | - | - | -
R1057: gallate_degradation-1.13.11.3-RXN-11861 | gallate + oxygen → 2-pyrone-4,6-dicarboxylate + H+ + H2O | cytosol | - | - | -
R1060: glucuronamide_diffusion | glucuronamide_ex → glucuronamide | cytosol | - | - | -
R1065: glutamate and glutamine metabolism-4.2.1.--RXN-1083 | (R)-2-hydroxyglutaryl-CoA → glutaconyl-CoA + 4 H+ + H2O | cytosol | - | - | -
R1074: glycine betaine biosynthesis II (Gram-positive bacteria)-1.1.1.1-RXN-6021 | choline + NAD+ → betaine_aldehyde + NADH + H+ | cytosol | - | - | -
R1083: glycogen_metabolism-3.2.1.20-RXN0-5183 | maltotriose + H2O → alpha-D-glucose + beta-maltose | cytosol | - | - | -
R1093: glyoxylate_diffusion | glyoxylate_ex → glyoxylate | cytosol | - | - | -
R1094: guanosine_diffusion | guanosine_ex → guanosine | cytosol | - | - | -
R1113: histidine_metabolism-3.5.3.8-FORMIMINOGLUTAMASE-RXN | N-formimino-L-glutamate + H2O → formamide + L-glutamate | cytosol | - | - | -
R1115: histidine_metabolism-3.6.1.31-HISTPRATPHYD-RXN | phosphoribosyl-ATP + H2O → 1-(5-phospho-D-ribosyl)-AMP + diphosphate + H+ | cytosol | - | - | -
R1114: histidine_metabolism-3.5.4.19-HISTCYCLOHYD-RXN | 1-(5-phospho-D-ribosyl)-AMP + H2O → 1-(5-phosphoribosyl)-5-[(5-phosphoribosylamino)methylideneamino]imidazole-4-carboxamide | cytosol | - | - | -
R1117: histidine_metabolism-5.3.1.16-PRIBFAICARPISOM-RXN | 1-(5-phosphoribosyl)-5-[(5-phosphoribosylamino)methylideneamino]imidazole-4-carboxamide → phosphoribulosylformimino-AICAR-P | cytosol | - | - | -